Dikicioglu2018 - Genome-scale metabolic model of Saccharomyces cerevisiae including comprehensive iron metabolism network (BioModels MODEL1709260000): Butirosin and neomycin biosynthesis
Organism: Saccharomyces cerevisiae S288C
3 reactions and 4 genes.
The model assigns no subsystems; reactions are grouped by the KEGG pathway of their KEGG reaction, so a group may be only a fragment of its pathway.

1. FMN reductase (r_0441)
   FMN + H+ + NADH -> FMNH2 + NAD  (cytoplasm)
   Genes: LOT6 [YLR011W]
   Evidence: PMID 15184374

2. FMN reductase (r_0442)
   FMN + H+ + NADPH -> FMNH2 + NADP(+)  (cytoplasm)
   Genes: LOT6 [YLR011W]
   Evidence: PMID 15184374

3. hexokinase (D-glucose:ATP) (r_0534)
   ATP + D-glucose -> ADP + D-glucose 6-phosphate + H+  (cytoplasm)
   Genes: GLK1 [YCL040W] or HXK1 [YFR053C] or HXK2 [YGL253W]
   Evidence: PMID 6394965

Genes: LOT6, GLK1, HXK1, HXK2